One subsystem of iECSP_1301, a genome-scale metabolic model of Escherichia coli O157:H7 str. TW14359: 271 reactions and 7 genes (part 1 of 2).

1. (R)-Propane-1,2-diol transport via diffusion (extracellular to periplasm)
   (R)-Propane-1,2-diol [extracellular space] <-> (R)-Propane-1,2-diol [periplasm]
   Genes: phoE or ompF or ompN or ompC

2. (S)-Propane-1,2-diol transport via diffusion (extracellular to periplasm)
   (S)-Propane-1,2-diol [extracellular space] <-> (S)-Propane-1,2-diol [periplasm]
   Genes: phoE or ompF or ompN or ompC

3. 23cAMP transport via diffusion (extracellular to periplasm)
   2',3'-Cyclic AMP [extracellular space] <-> 2',3'-Cyclic AMP [periplasm]
   Genes: phoE or ompF or ompN or ompC

4. 23cCMP transport via diffusion (extracellular to periplasm)
   2',3'-Cyclic CMP [extracellular space] <-> 2',3'-Cyclic CMP [periplasm]
   Genes: phoE or ompF or ompN or ompC

5. 23cGMP transport via diffusion (extracellular to periplasm)
   2',3'-Cyclic GMP [extracellular space] <-> 2',3'-Cyclic GMP [periplasm]
   Genes: phoE or ompF or ompN or ompC

6. 23cUMP transport via diffusion (extracellular to periplasm)
   2',3'-Cyclic UMP [extracellular space] <-> 2',3'-Cyclic UMP [periplasm]
   Genes: phoE or ompF or ompN or ompC

7. 2,3-diaminopropionate transport via diffusion
   2,3-diaminopropionate [extracellular space] <-> 2,3-diaminopropionate [periplasm]
   Genes: phoE or ompF or ompN or ompC

8. Meso-2,6-Diaminoheptanedioate transport via diffusion (extracellular to periplasm)
   Meso-2,6-Diaminoheptanedioate [extracellular space] <-> Meso-2,6-Diaminoheptanedioate [periplasm]
   Genes: phoE or ompF or ompN or ompC

9. Acetaldehyde transport via diffusion (extracellular to periplasm)
   Acetaldehyde [extracellular space] <-> Acetaldehyde [periplasm]
   Genes: phoE or ompF or ompN or ompC

10. LalaDgluMdap (tripeptide) transport via diffusion (extracellular to periplasm)
   L-alanine-D-glutamate-meso-2,6-diaminoheptanedioate [extracellular space] <-> L-alanine-D-glutamate-meso-2,6-diaminoheptanedioate [periplasm]
   Genes: phoE or ompF or ompN or ompC

11. 3UMP transport via diffusion (extracellular to periplasm)
   3 UMP [extracellular space] <-> 3 UMP [periplasm]
   Genes: phoE or ompF or ompN or ompC

12. 4-hydroxyphenylacetaldehyde transport via diffusion (extracellular to periplasm)
   4-Hydroxyphenylacetaldehyde [extracellular space] <-> 4-Hydroxyphenylacetaldehyde [periplasm]
   Genes: phoE or ompF or ompN or ompC

13. LalaDgluMdapDala (pentapeptide) transport via diffusion (extracellular to periplasm)
   L-alanine-D-glutamate-meso-2,6-diaminoheptanedioate-D-alanine [extracellular space] <-> L-alanine-D-glutamate-meso-2,6-diaminoheptanedioate-D-alanine [periplasm]
   Genes: phoE or ompF or ompN or ompC

14. 5-Dehydro-D-gluconate transport via diffusion (extracellular to periplasm)
   5-Dehydro-D-gluconate [extracellular space] <-> 5-Dehydro-D-gluconate [periplasm]
   Genes: phoE or ompF or ompC or ompN

15. 5-Methylthio-D-ribose transport via proton diffusion (extracellular to periplasm)
   5-Methylthio-D-ribose [extracellular space] <-> 5-Methylthio-D-ribose [periplasm]
   Genes: ompN or ompF or ompC or phoE

16. Dihydroxyphenylacetaldehyde transport via diffusion (extracellular to periplasm)
   3,4-Dihydroxyphenylacetaldehyde [extracellular space] <-> 3,4-Dihydroxyphenylacetaldehyde [periplasm]
   Genes: phoE or ompF or ompN or ompC

17. 3AMP transport via diffusion (extracellular to periplasm)
   3 AMP [extracellular space] <-> 3 AMP [periplasm]
   Genes: phoE or ompF or ompN or ompC

18. 3CMP transport via diffusion (extracellular to periplasm)
   3 CMP [extracellular space] <-> 3 CMP [periplasm]
   Genes: phoE or ompF or ompN or ompC

19. 3GMP transport via diffusion (extracellular to periplasm)
   Guanosine 3 phosphate [extracellular space] <-> Guanosine 3 phosphate [periplasm]
   Genes: ompF or ompN or ompC or phoE

20. N-acetyl-D-galactosamine 1-phosphate transport via diffusion (extracellular to periplasm)
   N-Acetyl-D-galactosamine 1-phosphate [extracellular space] <-> N-Acetyl-D-galactosamine 1-phosphate [periplasm]
   Genes: phoE or ompF or ompN or ompC

21. 4-aminobutyrate transport via diffusion (extracellular to periplasm)
   4-Aminobutanoate [extracellular space] <-> 4-Aminobutanoate [periplasm]
   Genes: phoE or ompF or ompN or ompC

22. 3-hydroxypropionate transport via diffusion (extracellular to periplasm)
   3-Hydroxypropanoate [extracellular space] <-> 3-Hydroxypropanoate [periplasm]
   Genes: ompN or ompF or ompC or phoE

23. N-acetyl-D-galactosamine transport via diffusion (extracellular to periplasm)
   N-Acetyl-D-galactosamine [extracellular space] <-> N-Acetyl-D-galactosamine [periplasm]
   Genes: phoE or ompF or ompN or ompC

24. Acetoacetate transport via diffusion (extracellular to periplasm)
   Acetoacetate [extracellular space] <-> Acetoacetate [periplasm]
   Genes: phoE or ompF or ompN or ompC

25. N-acetyl-D-glucosamine 1-phosphate transport via diffusion (extracellular to periplasm)
   N-Acetyl-D-glucosamine 1-phosphate [extracellular space] <-> N-Acetyl-D-glucosamine 1-phosphate [periplasm]
   Genes: phoE or ompF or ompN or ompC

26. O-Acetyl-L-serine transport via diffusion (extracellular to periplasm)
   O-Acetyl-L-serine [extracellular space] <-> O-Acetyl-L-serine [periplasm]
   Genes: ompN or ompC or phoE or ompF

27. Acetate transport via diffusion (extracellular to periplasm)
   Acetate [extracellular space] <-> Acetate [periplasm]
   Genes: phoE or ompF or ompN or ompC

28. N-Acetyl-D-glucosamine transport via diffusion (extracellular to periplasm)
   N-Acetyl-D-glucosamine [extracellular space] <-> N-Acetyl-D-glucosamine [periplasm]
   Genes: phoE or ompF or ompN or ompC

29. Adenine transport via diffusion (extracellular to periplasm)
   Adenine [extracellular space] <-> Adenine [periplasm]
   Genes: phoE or ompF or ompN or ompC

30. D-alanyl-D-alanine (DalaDala) transport via diffusion (extracellular to periplasm)
   D-Alanyl-D-alanine [extracellular space] <-> D-Alanyl-D-alanine [periplasm]
   Genes: phoE or ompF or ompN or ompC

31. L-alanine transport via diffusion (extracellular to periplasm)
   L-Alanine [extracellular space] <-> L-Alanine [periplasm]
   Genes: phoE or ompF or ompN or ompC

32. N-acetyl-D-mannosamine transport via diffusion (extracellular to periplasm)
   N-Acetyl-D-mannosamine [extracellular space] <-> N-Acetyl-D-mannosamine [periplasm]
   Genes: phoE or ompF or ompN or ompC

33. Allantoin transport via diffusion (extracellular to periplasm)
   Allantoin [extracellular space] <-> Allantoin [periplasm]
   Genes: phoE or ompF or ompN or ompC

34. Agmatine transport via diffusion (extracellular to periplasm)
   Agmatine [extracellular space] <-> Agmatine [periplasm]
   Genes: phoE or ompF or ompN or ompC

35. Allose transport via diffusion (extracellular to periplasm)
   D-Allose [extracellular space] <-> D-Allose [periplasm]
   Genes: phoE or ompF or ompN or ompC

36. N-acetylmuramate transport via diffusion (extracellular to periplasm)
   N-Acetylmuramate [extracellular space] -> N-Acetylmuramate [periplasm]
   Genes: phoE or ompF or ompN or ompC

37. Alpha-ketoglutarate transport via diffusion (extracellular to periplasm)
   2-Oxoglutarate [extracellular space] <-> 2-Oxoglutarate [periplasm]
   Genes: phoE or ompF or ompN or ompC

38. AMP transport via diffusion (extracellular to periplasm)
   AMP [extracellular space] <-> AMP [periplasm]
   Genes: ompC or ompF or ompN or phoE

39. GlcNAc-anhMurNAc transport via diffusion (extracellular to periplasm)
   N-Acetyl-D-glucosamine(anhydrous)N-Acetylmuramic acid [extracellular space] <-> N-Acetyl-D-glucosamine(anhydrous)N-Acetylmuramic acid [periplasm]
   Genes: phoE or ompF or ompN or ompC

40. Arbutin transport via diffusion (extracellular to periplasm)
   Arbutin [extracellular space] -> Arbutin [periplasm]
   Genes: ompC or ompN or phoE or ompF

41. L-arabinose transport via diffusion (extracellular to periplasm)
   L-Arabinose [extracellular space] <-> L-Arabinose [periplasm]
   Genes: phoE or ompF or ompN or ompC

42. L-arginine transport via diffusion (extracellular to periplasm)
   L-Arginine [extracellular space] <-> L-Arginine [periplasm]
   Genes: phoE or ompF or ompN or ompC

43. L-aspartate transport via diffusion (extracellular to periplasm)
   L-Aspartate [extracellular space] <-> L-Aspartate [periplasm]
   Genes: phoE or ompF or ompN or ompC

44. L-ascorbate transport via diffusion (extracellular to periplasm)
   L-Ascorbate [extracellular space] <-> L-Ascorbate [periplasm]
   Genes: phoE or ompF or ompN or ompC

45. Beta-alanine transport via diffusion (extracellular to periplasm)
   Beta-Alanine [extracellular space] <-> Beta-Alanine [periplasm]
   Genes: phoE or ompF or ompN or ompC

46. L-asparagine transport via diffusion (extracellular to periplasm)
   L-Asparagine [extracellular space] <-> L-Asparagine [periplasm]
   Genes: phoE or ompF or ompN or ompC

47. Arsenite transport via diffusion (extracellular to periplasm)
   Arsenite [extracellular space] <-> Arsenite [periplasm]
   Genes: phoE or ompF or ompN or ompC

48. Biotin transport via diffusion (extracellular to periplasm)
   Biotin [extracellular space] <-> Biotin [periplasm]
   Genes: ompC or ompN or phoE or ompF

49. Butanesulfonate transport via diffusion (extracellular to periplasm)
   Butanesulfonate [extracellular space] <-> Butanesulfonate [periplasm]
   Genes: phoE or ompF or ompN or ompC

50. Butyrate transport via diffusion (extracellular to periplasm)
   Butyrate (n-C4:0) [extracellular space] <-> Butyrate (n-C4:0) [periplasm]
   Genes: phoE or ompF or ompN or ompC

51. Calcium (Ca+2) transport via diffusion (extracellular to periplasm), EC 3.6.3.8
   Calcium [extracellular space] <-> Calcium [periplasm]
   Genes: phoE or ompF or ompN or ompC

52. L-Cysteinylglycine transport via diffusion (extracellular to periplasm)
   Cys Gly [extracellular space] <-> Cys Gly [periplasm]
   Genes: phoE or ompF or ompN or ompC

53. Choline transport via diffusion (extracellular to periplasm)
   Choline [extracellular space] <-> Choline [periplasm]
   Genes: phoE or ompF or ompN or ompC

54. Chitobiose transport via diffusion (extracellular to periplasm)
   N,N'-diacetylchitobiose [extracellular space] <-> N,N'-diacetylchitobiose [periplasm]
   Genes: ompC or ompF or ompN or phoE

55. Cadmium (Cd+2) transport via diffusion (extracellular to periplasm)
   Cadmium [extracellular space] <-> Cadmium [periplasm]
   Genes: phoE or ompF or ompN or ompC

56. Cobalt (Co+2) transport via diffusion (extracellular to periplasm)
   Co2+ [extracellular space] <-> Co2+ [periplasm]
   Genes: phoE or ompF or ompN or ompC

57. Citrate transport via diffusion (extracellular to periplasm)
   Citrate [extracellular space] <-> Citrate [periplasm]
   Genes: phoE or ompF or ompN or ompC

58. Chloride (Cl-1) transport via diffusion (extracellular to periplasm)
   Chloride [extracellular space] <-> Chloride [periplasm]
   Genes: phoE or ompF or ompN or ompC

59. CMP transport via diffusion (extracellular to periplasm)
   CMP [extracellular space] <-> CMP [periplasm]
   Genes: phoE or ompF or ompN or ompC

60. Chloramphenicol transport via diffusion (extracellular to periplasm)
   Chloramphenicol [extracellular space] <-> Chloramphenicol [periplasm]
   Genes: ompN or ompC or ompF or phoE

61. D-cysteine transport via diffusion (extracellular to periplasm)
   D-Cysteine [extracellular space] <-> D-Cysteine [periplasm]
   Genes: phoE or ompF or ompN or ompC

62. CO2 transport via diffusion (extracellular to periplasm)
   CO2 [extracellular space] <-> CO2 [periplasm]
   Genes: phoE or ompF or ompN or ompC

63. D-carnitine transport via diffusion (extracellular to periplasm)
   D-Carnitine [extracellular space] <-> D-Carnitine [periplasm]
   Genes: ompN or ompC or ompF or phoE

64. L-carnitine transport via diffusion (extracellular to periplasm)
   L-Carnitine [extracellular space] <-> L-Carnitine [periplasm]
   Genes: phoE or ompF or ompN or ompC

65. 2-dehydro-3-deoxy-D-gluconate transport via diffusion (extracellular to periplasm)
   2-Dehydro-3-deoxy-D-gluconate [extracellular space] <-> 2-Dehydro-3-deoxy-D-gluconate [periplasm]
   Genes: ompF or ompN or ompC or phoE

66. DGMP transport via diffusion (extracellular to periplasm)
   DGMP [extracellular space] <-> DGMP [periplasm]
   Genes: phoE or ompF or ompN or ompC

67. Cytosine transport via diffusion (extracellular to periplasm)
   Cytosine [extracellular space] <-> Cytosine [periplasm]
   Genes: phoE or ompF or ompN or ompC

68. Deoxyguanosine transport via diffusion (extracellular to periplasm)
   Deoxyguanosine [extracellular space] <-> Deoxyguanosine [periplasm]
   Genes: phoE or ompF or ompN or ompC

69. Dihydroxyacetone transport via diffusion (extracellular to periplasm)
   Dihydroxyacetone [extracellular space] <-> Dihydroxyacetone [periplasm]
   Genes: phoE or ompF or ompN or ompC

70. Copper (Cu+2) transport via diffusion (extracellular to periplasm)
   Copper [extracellular space] <-> Copper [periplasm]
   Genes: ompC or phoE or ompF or ompN

71. L-cysteine transport via diffusion (extracellular to periplasm)
   L-Cysteine [extracellular space] <-> L-Cysteine [periplasm]
   Genes: phoE or ompF or ompN or ompC

72. Copper (Cu+1) transport via diffusion (extracellular to periplasm)
   Cu+ [extracellular space] <-> Cu+ [periplasm]
   Genes: phoE or ompF or ompN or ompC

73. Cyanide transport via diffusion (extracellular to periplasm)
   Hydrogen cyanide [extracellular space] <-> Hydrogen cyanide [periplasm]
   Genes: phoE or ompF or ompN or ompC

74. Cyanate transport via diffusion (extracellular to periplasm)
   Cyanate [extracellular space] <-> Cyanate [periplasm]
   Genes: phoE or ompF or ompN or ompC

75. Doxorubicin transport via diffusion (extracellular to periplasm)
   Doxorubicin [extracellular space] <-> Doxorubicin [periplasm]
   Genes: ompN or ompC or ompF or phoE

76. DIMP transport via diffusion (extracellular to periplasm)
   DIMP C10H12N4O7P [extracellular space] <-> DIMP C10H12N4O7P [periplasm]
   Genes: phoE or ompF or ompN or ompC

77. Deoxyinosine transport via diffusion (extracellular to periplasm)
   Deoxyinosine [extracellular space] <-> Deoxyinosine [periplasm]
   Genes: phoE or ompF or ompN or ompC

78. D-serine transport via diffusion (extracellular to periplasm)
   D-Serine [extracellular space] <-> D-Serine [periplasm]
   Genes: phoE or ompF or ompN or ompC

79. DTMP transport via diffusion (extracellular to periplasm)
   DTMP [extracellular space] <-> DTMP [periplasm]
   Genes: phoE or ompF or ompN or ompC

80. DUMP transport via diffusion (extracellular to periplasm)
   DUMP [extracellular space] <-> DUMP [periplasm]
   Genes: phoE or ompF or ompN or ompC

81. Dimethyl sulfoxide transport via diffusion (extracellular to periplasm)
   Dimethyl sulfoxide [extracellular space] <-> Dimethyl sulfoxide [periplasm]
   Genes: phoE or ompF or ompN or ompC

82. Dimethyl sulfide transport via diffusion (extracellular to periplasm)
   Dimethyl sulfide [extracellular space] <-> Dimethyl sulfide [periplasm]
   Genes: phoE or ompF or ompN or ompC

83. Cytidine transport via diffusion (extracellular to periplasm)
   Cytidine [extracellular space] <-> Cytidine [periplasm]
   Genes: phoE or ompF or ompN or ompC

84. Dopamine transport via diffusion (extracellular to periplasm)
   Dopamine [extracellular space] <-> Dopamine [periplasm]
   Genes: phoE or ompF or ompN or ompC

85. D-lactate transport via diffusion (extracellular to periplasm)
   D-Lactate [extracellular space] <-> D-Lactate [periplasm]
   Genes: phoE or ompF or ompN or ompC

86. Ethanolamine transport via diffusion (extracellular)
   Ethanolamine [extracellular space] <-> Ethanolamine [periplasm]
   Genes: phoE or ompF or ompN or ompC

87. Ethanesulfonate transport via diffusion (extracellular to periplasm)
   Ethanesulfonate [extracellular space] <-> Ethanesulfonate [periplasm]
   Genes: phoE or ompF or ompN or ompC

88. Ethanol transport via diffusion (extracellular to periplasm)
   Ethanol [extracellular space] <-> Ethanol [periplasm]
   Genes: phoE or ompF or ompN or ompC

89. Fructose 6-phosphate transport via diffusion (extracellular to periplasm)
   D-Fructose 6-phosphate [extracellular space] <-> D-Fructose 6-phosphate [periplasm]
   Genes: phoE or ompF or ompN or ompC

90. Formaldehyde transport via diffusion (extracellular to periplasm)
   Formaldehyde [extracellular space] <-> Formaldehyde [periplasm]
   Genes: phoE or ompF or ompN or ompC

91. Iron (II) transport via diffusion (extracellular to periplasm)
   Fe2+ [extracellular space] <-> Fe2+ [periplasm]
   Genes: phoE or ompF or ompN or ompC

92. D-Alanine transport via diffusion (extracellular to periplasm)
   D-Alanine [extracellular space] <-> D-Alanine [periplasm]
   Genes: phoE or ompF or ompN or ompC

93. DAMP transport via diffusion (extracellular to periplasm)
   DAMP [extracellular space] <-> DAMP [periplasm]
   Genes: phoE or ompF or ompN or ompC

94. Iron (III) transport via diffusion (extracellular to periplasm)
   Iron (Fe3+) [extracellular space] <-> Iron (Fe3+) [periplasm]
   Genes: phoE or ompF or ompN or ompC

95. Formate transport via diffusion (extracellular to periplasm)
   Formate [extracellular space] <-> Formate [periplasm]
   Genes: phoE or ompF or ompN or ompC

96. Fructoselysine transporter via diffusion (extracellular)
   Fructoselysine [extracellular space] <-> Fructoselysine [periplasm]
   Genes: phoE or ompF or ompN or ompC

97. D-fructuronate transport via diffusion (extracellular)
   D-Fructuronate [extracellular space] <-> D-Fructuronate [periplasm]
   Genes: phoE or ompF or ompN or ompC

98. 1,5-Diaminopentane transport via diffusion (extracellular to periplasm)
   1,5-Diaminopentane [extracellular space] <-> 1,5-Diaminopentane [periplasm]
   Genes: phoE or ompF or ompN or ompC

99. D-fructose transport via diffusion (extracellular to periplasm)
   D-Fructose [extracellular space] <-> D-Fructose [periplasm]
   Genes: phoE or ompF or ompN or ompC

100. L-fucose transport via diffusion (extracellular to periplasm)
   L-Fucose [extracellular space] <-> L-Fucose [periplasm]
   Genes: phoE or ompF or ompN or ompC

101. Fumarate transport via diffusion (extracellular to periplasm)
   Fumarate [extracellular space] <-> Fumarate [periplasm]
   Genes: phoE or ompF or ompN or ompC

102. Fusidic acid transport via diffusion (extracellular to periplasm)
   Fusidic acid [extracellular space] <-> Fusidic acid [periplasm]
   Genes: ompN or ompC or ompF or phoE

103. D-glucose 1-phosphate transport via diffusion
   D-Glucose 1-phosphate [extracellular space] <-> D-Glucose 1-phosphate [periplasm]
   Genes: phoE or ompF or ompN or ompC

104. Glycero-3-phosphocholine transport via diffusion (extracellular to periplasm)
   Sn-Glycero-3-phosphocholine [extracellular space] <-> Sn-Glycero-3-phosphocholine [periplasm]
   Genes: phoE or ompF or ompN or ompC

105. Glycero-3-phosphoethanolamine transport via diffusion (extracellular to periplasm)
   Sn-Glycero-3-phosphoethanolamine [extracellular space] <-> Sn-Glycero-3-phosphoethanolamine [periplasm]
   Genes: ompF or ompN or ompC or phoE

106. Glycerophoglycerol transport via diffusion (extracellular to periplasm)
   Glycerophosphoglycerol [extracellular space] <-> Glycerophosphoglycerol [periplasm]
   Genes: phoE or ompF or ompN or ompC

107. D-glucosamine transport via diffusion (extracellular to periplasm)
   D-Glucosamine [extracellular space] <-> D-Glucosamine [periplasm]
   Genes: phoE or ompF or ompN or ompC

108. Glycero-3-phospho-1-inositol transport via diffusion (extracellular to periplasm)
   Sn-Glycero-3-phospho-1-inositol [extracellular space] <-> Sn-Glycero-3-phospho-1-inositol [periplasm]
   Genes: phoE or ompF or ompN or ompC

109. Gamma-butyrobetaine transport via diffusion (extracellular to periplasm)
   Gamma-butyrobetaine [extracellular space] <-> Gamma-butyrobetaine [periplasm]
   Genes: phoE or ompF or ompN or ompC

110. Glycerophosphserine transport via diffusion (extracellular to periplasm)
   Glycerophosphoserine [extracellular space] <-> Glycerophosphoserine [periplasm]
   Genes: phoE or ompF or ompN or ompC

111. GDP transport via diffusion (extracellular to periplasm)
   GDP [extracellular space] <-> GDP [periplasm]
   Genes: ompN or ompC or ompF or phoE

112. Glucose 6-phosphate transport via diffusion (extracellular to periplasm)
   D-Glucose 6-phosphate [extracellular space] <-> D-Glucose 6-phosphate [periplasm]
   Genes: phoE or ompF or ompN or ompC

113. D-galactose 1-phosphate transport via diffusion (extracellular to periplasm)
   Alpha-D-Galactose 1-phosphate [extracellular space] <-> Alpha-D-Galactose 1-phosphate [periplasm]
   Genes: phoE or ompF or ompN or ompC

114. Beta D-galactose transport via diffusion (extracellular to periplasm)
   Beta D-Galactose [extracellular space] <-> Beta D-Galactose [periplasm]
   Genes: phoE or ompF or ompN or ompC

115. L-galactonate transport via diffusion (extracellular to periplasm)
   L-Galactonate [extracellular space] <-> L-Galactonate [periplasm]
   Genes: ompC or ompN or ompF or phoE

116. D-gluconate transport via diffusion (extracellular to periplasm)
   D-Gluconate [extracellular space] <-> D-Gluconate [periplasm]
   Genes: phoE or ompF or ompN or ompC

117. D-galactonate transport via diffusion (extracellular to periplasm)
   D-Galactonate [extracellular space] <-> D-Galactonate [periplasm]
   Genes: phoE or ompF or ompN or ompC

118. D-galactarte transport via diffusion (extracellular to periplasm)
   D-Galactarate [extracellular space] <-> D-Galactarate [periplasm]
   Genes: phoE or ompF or ompN or ompC

119. Decanoate transport via diffusion (extracellular to periplasm)
   Decanoate (n-C10:0) [extracellular space] <-> Decanoate (n-C10:0) [periplasm]
   Genes: phoE or ompF or ompN or ompC

120. Galactitol transport via diffusion (extracellular to periplasm)
   Galactitol [extracellular space] <-> Galactitol [periplasm]
   Genes: phoE or ompF or ompN or ompC

121. D-glucarate transport via diffusion (extracellular to periplasm)
   D-Glucarate [extracellular space] <-> D-Glucarate [periplasm]
   Genes: phoE or ompF or ompN or ompC

122. D-galacturonate transport via diffusion (extracellular to periplasm)
   D-Galacturonate [extracellular space] <-> D-Galacturonate [periplasm]
   Genes: phoE or ompF or ompN or ompC

123. DCMP transport via diffusion (extracellular to periplasm)
   DCMP [extracellular space] <-> DCMP [periplasm]
   Genes: phoE or ompF or ompN or ompC

124. D-glucuronate 1-phosphate transport via diffusion (extracellular to periplasm)
   D-Glucuronate 1-phosphate [extracellular space] <-> D-Glucuronate 1-phosphate [periplasm]
   Genes: phoE or ompF or ompN or ompC

125. D-galactose transport via diffusion (extracellular to periplasm)
   D-Galactose [extracellular space] <-> D-Galactose [periplasm]
   Genes: phoE or ompF or ompN or ompC

126. D-glucosamine 6-phosphate transport via diffusion (extracellular to periplasm)
   D-Glucosamine 6-phosphate [extracellular space] <-> D-Glucosamine 6-phosphate [periplasm]
   Genes: phoE or ompF or ompN or ompC

127. D-glucuronat transport via diffusion (extracellular to periplasm)
   D-Glucuronate [extracellular space] <-> D-Glucuronate [periplasm]
   Genes: phoE or ompF or ompN or ompC

128. Glucose transport via diffusion (extracellular to periplasm)
   D-Glucose [extracellular space] <-> D-Glucose [periplasm]
   Genes: phoE or ompF or ompN or ompC

129. L-glutamate transport via diffusion (extracellular to periplasm)
   L-Glutamate [extracellular space] <-> L-Glutamate [periplasm]
   Genes: phoE or ompF or ompN or ompC

130. L-glutamine transport via diffusion (extracellular to periplasm)
   L-Glutamine [extracellular space] <-> L-Glutamine [periplasm]
   Genes: phoE or ompF or ompN or ompC

131. Glyceraldehyde transport via diffusion (extracellular to periplasm)
   D-Glyceraldehyde [extracellular space] <-> D-Glyceraldehyde [periplasm]
   Genes: phoE or ompF or ompN or ompC

132. Glycine betaine transport via diffusion (extracellular to periplasm)
   Glycine betaine [extracellular space] <-> Glycine betaine [periplasm]
   Genes: phoE or ompF or ompN or ompC

133. Glycerol-2-phosphate transport via diffusion (extracellular to periplasm)
   Glycerol 2-phosphate [extracellular space] <-> Glycerol 2-phosphate [periplasm]
   Genes: ompC or phoE or ompF or ompN

Subsystem: Transport, Outer Membrane Porin